YNCO0019W (SGD:S000006545)
GO-CAM causal activity model. Organism: Saccharomyces cerevisiae S288C.

Annotated activities:
- YNCO0019W acts in translational elongation [curator inference: PMID 9023104]
- YNCO0019W has triplet codon-amino acid adaptor activity [match to sequence model: PMID 9023104]
Other statements:
- YNCO0019W (located in cytosol) [curator inference: PMID 9023104]